TBL2
Organism: Homo sapiens
Identifier: Q9Y4P3
Protein name: Transducin beta-like protein 2

Regulation collected from pathway and interaction resources:
1. ATM (Serine-protein kinase ATM) acts on TBL2 [SPIKE; PMID 17525332]
2. Binding partners, no direction known: PDPK1 [HINT, IntAct; PMID 20562859, 33961781]

Intercellular roles and location: intracellular, secreted